Pathway: S-adenosyl-L-methionine biosynthesis
Organism: Drosophila melanogaster (Fruit fly)

Class: Amino-acid biosynthesis

Sub-pathway: S-adenosyl-L-methionine from L-methionine
Step 1 of 1: S-adenosylmethionine synthase, gene Sams, UniProt P40320, EC 2.5.1.6
  L-methionine + ATP + H2O = S-adenosyl-L-methionine + phosphate + diphosphate [RHEA:21080]
  Cofactors: Mg(2+), K(+)
  Evidence for the pathway: by similarity
